Organism: Pseudomonas aeruginosa PAO1
Location: Cytoplasmic Membrane
Specific function: electron carrier activity, heme binding, iron ion binding

Protein: hypothetical protein (PA1513)